Organism: Rattus norvegicus
Source: PhosphoSitePlus regulatory sites

Modified sites with a known effect (1):
- S9 phosphorylation: TMAKLTEsMTNVLEG | function: protein processing | note: regulates channel recycling to the membrane | PMID 19118198

Protein: Kcnj6 (potassium inwardly-rectifying channel, subfamily J, member 6)
Protein type: Membrane protein, integral; Membrane protein, multi-pass
UniProt: P48550
